Chorismate biosynthesis in Pseudomonas paraeruginosa (strain DSM 24068 / PA7) (Pseudomonas aeruginosa (strain PA7))

Class: Metabolic intermediate biosynthesis

Sub-pathway: chorismate from D-erythrose 4-phosphate and phosphoenolpyruvate
Step 2 of 7: 3-dehydroquinate synthase, gene aroB (PSPA7_5775), UniProt A6VDF9, EC 4.2.3.4
  7-phospho-2-dehydro-3-deoxy-D-arabino-heptonate = 3-dehydroquinate + phosphate [RHEA:21968]
  Cofactors: Co(2+), Zn(2+), NAD(+)
  Location: Cytoplasm
  Evidence for the pathway: by sequence model
Step 4 of 7: Shikimate dehydrogenase (NADP(+)), gene aroE (PSPA7_0026), UniProt A6UX87, EC 1.1.1.25
  shikimate + NADP(+) = 3-dehydroshikimate + NADPH + H(+) [RHEA:17737]
  Evidence for the pathway: by sequence model
Step 5 of 7: Shikimate kinase, gene aroK (PSPA7_5776), UniProt A6VDG0, EC 2.7.1.71
  shikimate + ATP = 3-phosphoshikimate + ADP + H(+) [RHEA:13121]
  Cofactors: Mg(2+)
  Location: Cytoplasm
  Function: Catalyzes the specific phosphorylation of the 3-hydroxyl group of shikimic acid using ATP as a cosubstrate.
  Evidence for the pathway: by sequence model
Step 7 of 7: Chorismate synthase, gene aroC (PSPA7_3591), UniProt A6V7B0, EC 4.2.3.5
  5-O-(1-carboxyvinyl)-3-phosphoshikimate = chorismate + phosphate [RHEA:21020]
  Cofactors: FMNH2
  Function: Catalyzes the anti-1,4-elimination of the C-3 phosphate and the C-6 proR hydrogen from 5-enolpyruvylshikimate-3-phosphate (EPSP) to yield chorismate, which is the branch point compound that serves as the starting substrate for the three terminal pathways of aromatic amino acid biosynthesis. This reaction introduces a second double bond into the aromatic ring system.
  Evidence for the pathway: by sequence model
